Carmellose calcium (JP18)
KEGG drug D03400
Also called: Carboxymethylcellulose calcium (NF)

Efficacy
  Pharmaceutic aid (tablet disintegrant)

Class
  Gastrointestinal agent
  DG01770  Laxative

Classification
  Risk category of Japanese OTC drugs > Third-class OTC drugs > Inorganic and organic chemicals > Carmellose
  Drug groups > Gastrointestinal agent > DG01770  Laxative > DG01772  Carmellose
  Drugs listed in the Japanese Pharmacopoeia > Chemicals

Comment
  Chemical structure group: DG01772
  Product (DG01772): D01544<JP>

Cross-references
  CAS: 9050-04-8
  PubChem: 17397540
  NIKKAJI: J203.742D
